Relations of Homo sapiens SMOC2 in Comparative Toxicogenomics Database, through Pathway Commons
Gene-to-gene relations here were derived automatically, often by joining two papers through a shared chemical. They need not mean that one gene acts on the other.

SMOC2 has its expression controlled by EGF [PMID 24758408]; INS [PMID 28628672]; NOG [PMID 27188386]; TGFB1 [PMID 30165855].
SMOC2 is affected by 17beta-estradiol [PMID 20660070, 24758408, 30165855, 31614463, 32145629]; 2,3,7,8-tetrachlorodibenzodioxine [PMID 26377647, 36370075]; 3-isobutyl-1-methyl-7H-xanthine [PMID 28628672]; 4,4'-sulfonyldiphenol [PMID 28628672, 31601247]; Aflatoxin B2 alpha [PMID 30157460]; BKM120 [PMID 36139627]; CGP 52608 [PMID 28238834]; aflatoxin B1 [PMID 30157460]; all-trans-retinoic acid [PMID 21934132]; benzo[a]pyrene [PMID 21964900, 22316170, 27901495, 30157460]; benzo[e]pyrene [PMID 30157460]; bisphenol A [PMID 28628672]; bisphenol F [PMID 28628672]; copper(II) sulfate [PMID 19549813]; cytarabine [PMID 21198554]; dexamethasone [PMID 25047013, 28628672]; dorsomorphin [PMID 27188386]; doxorubicin [PMID 29803840]; entinostat [PMID 26272509, 27188386]; formaldehyde [PMID 27664576]; fulvestrant [PMID 31601247]; hydrogen peroxide [PMID 20044591]; indometacin [PMID 28628672]; menadione [PMID 20044591]; mercury dibromide [PMID 26272509, 27188386].
SMOC2 is affected by methapyrilene [PMID 30157460]; panobinostat [PMID 27188386]; phenylmercury acetate [PMID 26272509, 27188386]; progesterone [PMID 20660070]; silicon dioxide [PMID 25895662]; sodium arsenite [PMID 28589171, 34032870]; sotorasib [PMID 36139627]; trametinib [PMID 36139627]; trichostatin A [PMID 24935251]; valproic acid [PMID 23179753, 24383497, 24896083, 25979313, 26272509, 27188386 and 2 more]; vorinostat [PMID 27188386]; zoledronic acid [PMID 24714768].
SMOC2 is in a complex with RORA.